MNXR123694: reaction in the MetaNetX namespace

Reaction: threohydrobupropion + Acceptor = a reduced two electron carrier + bupropion
Not balanced or not checked.
EC numbers: 1.1

The same reaction in each source database:
- MetaCyc RXN66-182: threohydrobupropion + an oxidized electron carrier <= bupropion + a reduced two electron carrier
- ModelSEED rxn41119: Acceptor + R,R-threo-hydrobupropion = Bupropion + Donor-H2
